Type: protein
Organism: Homo sapiens

Curated causal relations that act on it:
- PRKCD (Protein kinase C delta type) up-regulates the activity of [this protein] by phosphorylation at Ser178 (DLLQDLSsTLCILIR).
  Evidence (PMID 25419709; Mus musculus, MEF cell): [this protein] encodes an orphan F-box protein that determines the substrate specificity of the SCF (SKP1-CUL1-F-box)([this protein]) ubiquitin ligase complex. An unbiased screen uncovered the prosurvival protein HCLS1-associated protein X-1 (HAX-1) as the bona fide substrate of [this protein] that is targeted after apoptotic stresses. Protein kinase Cdelta (PRKCD) initiates this process by phosphorylating [this protein] and HAX-1, thereby spatially directing nuclear [this protein] to mitochondrial HAX-1. Accordingly, PRKCD-induced phosphorylation of Hax-1 at Ser210 and [this protein] at Ser178 was associated with decreased expression of Hax-1 in control cells,

Regulated entity: FBXO25
Identifier: Q8TCJ0
Protein name: F-box only protein 25